A model of the feedback regulation loop mediated by EIN3 and EBF2 in ethylene signaling
Two different mechanisms control ethylene sensitivity in Arabidopsis via the regulation of EBF2 expression. Mineko Konishi, et al. Plant Signal Behav. 2008 Sep;3(9):749-751. PMC2634577, F1

A model of the feedback regulation loop mediated by EIN3 and EBF2 in ethylene signaling. EIN3 is ubiquitinated by the SCFEBF complex and then degraded by the 26S proteasome. Ethylene represses this degradation pathway and the resulting accumulation of EIN3 activates the transcription of target genes. Simultaneously, EIN3 binds and activates the EBF2 promoter. EBF2 is recruited into an SCF complex (SCFEBF2) that promotes the ubiquitination and 26S proteasome-mediated degradation of EIN3.

Automatic matches of the figure's words to Homo sapiens gene names (unchecked): EBF2
